Transcription factor: Spen (spen family transcription repressor)
Species: Mus musculus
Database: TRRUST v2
Content: regulatory links found by sentence-based text mining and checked by hand

Repressed targets (1):
- Col2a1 (collagen, type II, alpha 1): PMID 15778499
